Nlg1
Organism: Drosophila melanogaster

Receptors in cell-cell communication lists:
1. Nrx-1 (Neurexin 1): listed by FlyPhoneDB2; other; high rank; annotation